Pathway figure: IDARE2—Simultaneous Visualisation of Multiomics Data in Cytoscape
Paper: IDARE2—Simultaneous Visualisation of Multiomics Data in Cytoscape. Thomas Pfau, et al. Metabolites. 2021 May;11(5):300. PMC8148105, F1
Automatic matches of the figure's words to Homo sapiens gene names (unchecked): GPAM, PAH, AGPAT5, CEBPA, C2, C5, PPARG, C3, C6

Caption: Data visualization of the tri-acyl glycerol synthesis pathway during differentiation of adipocytes. Activation of parts of the synthesis pathway at the end of the differentiation is easily visible. Reactions are represented as orange rhombus, metabolites by light yellow boxes and miRNAs as dark blue trapezoids. The metanode legend can be found on the right side.
